Curated chemical-gene interactions, Comparative Toxicogenomics Database
Organism: Homo sapiens

The compound results in decreased activity of protein:
- PRMT5 (PMID 34583982)

Compound: JNJ-64619178 (MeSH C000631033)
